iCBG21FR (BioModels MODEL2102050001): G cgb00500
Organism: Corynebacterium glutamicum ATCC 13032
27 reactions and 21 genes.

1. Propionate kinase, EC 2.7.2.15
   ADP + Propanoyl phosphate <=> ATP + Propionate (n-C3:0)  (cytosol)
   Genes: lcl_NC_006958_1_prot_WP_003863055_1_2505

2. Raffinose hydrolyzing enzyme, EC 3.2.1.26
   Raffinose + H2O => Melibiose + D-Fructose  (cytosol)
   Genes: lcl_NC_006958_1_prot_WP_011014131_1_1083 or lcl_NC_006958_1_prot_WP_020948636_1_2521

3. Sucrose transport via PEP:Pyr PTS
   Phosphoenolpyruvate [cytosol] + Sucrose [extracellular space] => Sucrose 6-phosphate [cytosol] + Pyruvate [cytosol]
   Genes: lcl_NC_006958_1_prot_WP_011014763_1_1832 or lcl_NC_006958_1_prot_WP_011015272_1_2520

4. Beta-fructofuranosidase, EC 3.2.1.26
   Sucrose 6-phosphate + H2O => D-Fructose + D-Glucose 6-phosphate  (cytosol)
   Genes: lcl_NC_006958_1_prot_WP_011014131_1_1083 or lcl_NC_006958_1_prot_WP_020948636_1_2521

5. Glucose-6-phosphate isomerase, EC 5.3.1.9
   D-Glucose 6-phosphate <=> D-Fructose 6-phosphate  (cytosol)
   Genes: lcl_NC_006958_1_prot_WP_011013928_1_827

6. Phosphoglucomutase, EC 5.4.2.5, 5.4.2.8, 5.4.2.2
   D-Glucose 1-phosphate <=> D-Glucose 6-phosphate  (cytosol)
   Genes: lcl_NC_006958_1_prot_WP_011014410_1_1465 or lcl_NC_006958_1_prot_WP_011015199_1_2420

7. Alpha,alpha-trehalose-phosphate synthase (UDP-forming), EC 2.4.1.15
   D-Glucose 6-phosphate + UDPglucose => UDP + H+ + Alpha,alpha'-Trehalose 6-phosphate  (cytosol)
   Genes: lcl_NC_006958_1_prot_WP_011015258_1_2503

8. Trehalose-phosphatase, EC 3.1.3.12
   Alpha,alpha'-Trehalose 6-phosphate + H2O => Trehalose + Phosphate  (cytosol)
   Genes: lcl_NC_006958_1_prot_WP_003863055_1_2505

9. Maltose trehalose isomerase, EC 5.4.99.16
   Trehalose <=> Maltose  (cytosol)
   Genes: lcl_NC_006958_1_prot_WP_011015024_1_2187 or lcl_NC_006958_1_prot_WP_041625531_1_2186

10. Amylomaltase (maltotriose), EC 2.4.1.25
   Maltotriose + Maltose => Maltotetraose + D-Glucose  (cytosol)
   Genes: lcl_NC_006958_1_prot_WP_011015019_1_2181

11. Hexokinase (D-glucose:ATP), EC 2.7.1.1, 2.7.1.2
   ATP + D-Glucose => H+ + ADP + D-Glucose 6-phosphate  (cytosol)
   Genes: lcl_NC_006958_1_prot_WP_011014942_1_2078

12. Amylomaltase (maltotetraose), EC 2.4.1.25
   Maltotetraose + Maltose => D-Glucose + Maltopentaose  (cytosol)
   Genes: lcl_NC_006958_1_prot_WP_011015019_1_2181

13. Amylomaltase (maltopentaose), EC 2.4.1.25
   Maltose + Maltopentaose => D-Glucose + Maltohexaose  (cytosol)
   Genes: lcl_NC_006958_1_prot_WP_011015019_1_2181

14. Amylomaltase (maltohexaose), EC 2.4.1.25
   Maltose + Maltohexaose => Maltoheptaose + D-Glucose  (cytosol)
   Genes: lcl_NC_006958_1_prot_WP_011015019_1_2181

15. Maltodextrin phosphorylase (maltoheptaose), EC 2.4.1.1
   Maltoheptaose + Phosphate <=> D-Glucose 1-phosphate + Maltohexaose  (cytosol)
   Genes: lcl_NC_006958_1_prot_WP_011014275_1_1268

16. UTP-glucose-1-phosphate uridylyltransferase (irreversible), EC 2.7.7.9, 2.7.7.64
   H+ + UTP + D-Glucose 1-phosphate => Diphosphate + UDPglucose  (cytosol)
   Genes: lcl_NC_006958_1_prot_WP_003858460_1_857

17. Glucose-1-phosphate adenylyltransferase, EC 2.7.7.27
   ATP + H+ + D-Glucose 1-phosphate => Diphosphate + ADPglucose  (cytosol)
   Genes: lcl_NC_006958_1_prot_WP_011014133_1_1085

18. Maltodextrin phosphorylase (maltopentaose), EC 2.4.1.1
   Phosphate + Maltopentaose <=> Maltotetraose + D-Glucose 1-phosphate  (cytosol)
   Genes: lcl_NC_006958_1_prot_WP_011014275_1_1268

19. Maltodextrin phosphorylase (maltohexaose), EC 2.4.1.1
   Maltohexaose + Phosphate <=> D-Glucose 1-phosphate + Maltopentaose  (cytosol)
   Genes: lcl_NC_006958_1_prot_WP_011014275_1_1268

20. MOTS
   Maltoheptaose => Maltooligosyltrehalose  (cytosol)
   Genes: lcl_NC_006958_1_prot_WP_011014893_1_2010

21. MOTH
   Maltooligosyltrehalose + H2O => Trehalose + Maltopentaose  (cytosol)
   Genes: lcl_NC_006958_1_prot_WP_020948610_1_2018

22. Sucrose hydrolyzing enzyme, EC 2.4.1.10, 2.4.1.4, 3.2.1.26, 3.2.1.48, 3.2.1.10, 3.2.1.20, 2.4.1.9
   H2O + Sucrose => D-Fructose + D-Glucose  (cytosol)
   Genes: lcl_NC_006958_1_prot_WP_011014131_1_1083 or lcl_NC_006958_1_prot_WP_020948636_1_2521

23. Trehalose transport via PEP:Pyr PTS, EC 2.7.1.69
   Trehalose [extracellular space] + Phosphoenolpyruvate [cytosol] => Pyruvate [cytosol] + Alpha,alpha'-Trehalose 6-phosphate [cytosol]
   Genes: lcl_NC_006958_1_prot_WP_011014763_1_1832 and lcl_NC_006958_1_prot_WP_011015272_1_2520

24. 1,4-alpha-glucan branching enzyme (glycogen -> bglycogen), EC 2.4.1.18
   Glycogen => Branching glycogen  (cytosol)
   Genes: lcl_NC_006958_1_prot_WP_011014214_1_1188

25. Glycogen phosphorylase, EC 2.4.1.1
   Branching glycogen + Phosphate => D-Glucose 1-phosphate  (cytosol)
   Genes: lcl_NC_006958_1_prot_WP_011014275_1_1268

26. Glycogen debranching enzyme (bglycogen -> glycogen), EC 2.4.1.18
   Branching glycogen => Glycogen  (cytosol)
   Genes: lcl_NC_006958_1_prot_WP_011014885_1_1999

27. Glycogen phosphorylase
   Glycogen + Phosphate => D-Glucose 1-phosphate  (cytosol)
   Genes: lcl_NC_006958_1_prot_WP_011014214_1_1188 or lcl_NC_006958_1_prot_WP_011014275_1_1268 or lcl_NC_006958_1_prot_WP_011014871_1_1979